# zingipain
EC 3.4.22.67
Class: Hydrolases > Acting on peptide bonds (peptidases) > Cysteine endopeptidases
Also called: ginger protease; GP-I; GP-II; ginger protease II (Zingiber officinale); zingibain

[Reaction]
- Preferential cleavage of peptides with a proline residue at the P2 position

[Comment]
- This enzyme is found in ginger (Zingiber officinale) rhizome and is a member of the papain family. GP-II contains two glycosylation sites. The enzyme is inhibited by some divalent metal ions, such as Hg2+, Cu2+, Cd2+ and Zn2+ [2]. Belongs in peptidase family C1.

[History]
- EC 3.4.22.67 created 2007

[References]
- Choi KH and Laursen RA. Amino-acid sequence and glycan structures of cysteine proteases with proline specificity from ginger rhizome Zingiber officinale. Eur J Biochem 267:1516-26 (2000) PMID:10691991
- Ohtsuki K et al. Purification of ginger proteases by DEAE-Sepharose and isoelectric focusing. Biochim Biophys Acta 1243:181-4 (1995) PMID:7873561
- Choi KH et al. The 2.1 A structure of a cysteine protease with proline specificity from ginger rhizome, Zingiber officinale. Biochemistry 38:11624-33 (1999) PMID:10512617
